Reaction: NAD+ + Glycolithocholate <-> NADH + H+ + 3-Oxo-5beta-glycocholanate (SABIO-RK)

Mesocricetus auratus: 3alpha-hydroxysteroid dehydrogenase (A-specific) (EC 1.1.1.213). Source: Demonstration of 3 alpha(17 beta)-hydroxysteroid dehydrogenase distinct from 3 alpha-hydroxysteroid dehydrogenase in hamster liver (PMID 2317205).
  NAD+ + Glycolithocholate => H+ + 3-Oxo-5beta-glycocholanate + NADH; tissue liver; rate law Michaelis-Menten; pH 7.5, 25 °C; concentration(NAD+) 0.002 M, kcat/Km(Glycolithocholate) 8.333e+04 M^-1 s^-1, concentration(Glycolithocholate) 3.1e-06 to 4.5e-06 M, Km(Glycolithocholate) 3e-06 M, kcat 0.25 s^-1